# Foslevodopa (JAN/USAN/INN)
KEGG drug D11839

## Properties
* Formula: C9H12NO7P
* Exact mass: 277.0351
* Mol weight: 277.17

## Efficacy
* Antiparkinsonian

## Pathways of the targets
* Neuroactive ligand-receptor interaction (hsa04080)
* Dopaminergic synapse (hsa04728)

## Class
* Neuropsychiatric agent
* DG01472  Dopamine agonist
* DG01967  Antiparkinson agent

## Classification
* Drug groups > Neuropsychiatric agent > DG01472  Dopamine agonist
* Drug groups > Neuropsychiatric agent > DG01967  Antiparkinson agent
* Target-based classification of drugs > G Protein-coupled receptors > Rhodopsin family > Dopamine > DRD

## Comment
* Treatment of Parkinson's disease
* Product (mixture): D12494<JP/US>

## Cross-references
* CAS: 97321-87-4
